References for The Fumaramide Self-assembled Transmembrane Anion Channel (Fumaramide) Family (TC 1.D.93)

Roy, A., , A. Gautam, , J.A. Malla, , S. Sarkar, , A. Mukherjee, , and P. Talukdar,. (2018). Self-assembly of small-molecule fumaramides allows transmembrane chloride channel formation. Chem Commun (Camb) 54: 2024-2027.